MNXR153857: 2-Deoxy-D-glucose transport via PEP:Pyr PTS (periplasm)

Reaction: 2 Deoxy D glucose [side 1] + phosphoenolpyruvate [side 2] = pyruvate [side 2] + 2-deoxy-D-glucose 6-phosphate [side 2]
Not balanced or not checked. Transport between compartments.
Compounds:
- 2 Deoxy D glucose (MNXM1364320; biggM:2dglc)
- phosphoenolpyruvate (MNXM73; chebi:58702), C3H2O6P, charge -3, SMILES C=C(OP(=O)([O-])[O-])C(=O)[O-]
- pyruvate (MNXM23; chebi:15361), C3H3O3, charge -1, SMILES CC(=O)C(=O)[O-]
- 2-deoxy-D-glucose 6-phosphate (MNXM730537; chebi:84760), C6H11O8P, charge -2, SMILES O=P([O-])([O-])OC[C@H]1OC(O)C[C@@H](O)[C@@H]1O

The same reaction in each source database:
- BiGG 2DGLCptspp (2-Deoxy-D-glucose transport via PEP:Pyr PTS (periplasm)): Pyruvate [cytosol] + 2 Deoxy D glucose 6 phosphate C6H11O8P [cytosol] = Phosphoenolpyruvate [cytosol] + 2 Deoxy D glucose C6H12O5 [periplasm]
